Organism: Homo sapiens
Source: DisGeNet, disease

Members (9):
- GNAS, KLHL3, NR3C2, SCNN1A, SCNN1B, SCNN1G, STX16, WNK1, WNK4

Category: Pseudohypoaldosteronism, Type I